STMN3 (Homo sapiens): relations recorded in Comparative Toxicogenomics Database
Pathway Commons computed the links between genes from records about chemicals. Many just mean that two genes share a chemical or a treatment in the cited papers.

STMN3 has its expression controlled by PPARA [PMID 19710929]; TGFB1 [PMID 30165855].
STMN3 is affected by 17beta-estradiol [PMID 30165855]; 7,12-dimethyltetraphene [PMID 21527772]; Arsenic [PMID 25304211]; CGP 52608 [PMID 28238834]; Copper [PMID 20971185]; actinomycin D [PMID 21527772]; all-trans-retinoic acid [PMID 33167477]; atrazine [PMID 22378314]; benzo[a]pyrene [PMID 27901495]; bisphenol A [PMID 30903817]; butanal [PMID 26079696]; cisplatin [PMID 27392435]; copper(II) sulfate [PMID 19549813]; cyclophosphamide [PMID 21527772]; cyclosporin A [PMID 21632981, 25562108]; doxorubicin [PMID 29803840]; methyl methanesulfonate [PMID 21527772]; paracetamol [PMID 25458485]; pentanal [PMID 26079696]; pirinixic acid [PMID 19710929]; silicon dioxide [PMID 25895662]; sodium arsenite [PMID 28595984, 34032870]; sunitinib [PMID 31533062]; temozolomide [PMID 31758290]; urethane [PMID 28818685].
STMN3 is affected by valproic acid [PMID 23179753, 25192806, 28001369, 29154799].
STMN3 is in a complex with RORA.